ZNF225 (Homo sapiens): relations recorded in Comparative Toxicogenomics Database
Pathway Commons computed the links between genes from records about chemicals. Many just mean that two genes share a chemical or a treatment in the cited papers.

ZNF225 has its expression controlled by INS [PMID 28628672].
ZNF225 is affected by 3-isobutyl-1-methyl-7H-xanthine [PMID 28628672]; Resveratrol [PMID 23557933]; Vincristine [PMID 23649840]; aflatoxin B1 [PMID 27153756]; amiodarone [PMID 19774075]; bisphenol F [PMID 28628672]; copper(II) sulfate [PMID 19549813]; dexamethasone [PMID 28628672]; ethyl methanesulfonate [PMID 23649840]; indometacin [PMID 28628672]; iron dichloride [PMID 35984750]; methyl methanesulfonate [PMID 23649840]; methylmercury chloride [PMID 28001369]; quercetin [PMID 21632981]; valproic acid [PMID 37505509].